Pathway: NAD(+) biosynthesis
Organism: Bacillus cereus (strain 03BB102)

Class: Cofactor biosynthesis

Sub-pathway: deamido-NAD(+) from nicotinate D-ribonucleotide
Step 1 of 1: Probable nicotinate-nucleotide adenylyltransferase, gene nadD (BCA_4443), UniProt C1ESM6, EC 2.7.7.18
  nicotinate beta-D-ribonucleotide + ATP + H(+) = deamido-NAD(+) + diphosphate [RHEA:22860]
  Evidence for the pathway: by sequence model

Sub-pathway: NAD(+) from deamido-NAD(+) (ammonia route)
Step 1 of 1: NH(3)-dependent NAD(+) synthetase, gene nadE (BCA_2060), UniProt C1ERC2, EC 6.3.1.5
  deamido-NAD(+) + NH4(+) + ATP = AMP + diphosphate + NAD(+) + H(+) [RHEA:21188]
  Evidence for the pathway: by sequence model

Sub-pathway: quinolinate from L-kynurenine
Step 3 of 3: 3-hydroxyanthranilate 3,4-dioxygenase, gene nbaC (BCA_2149), UniProt C1ERL1, EC 1.13.11.6
  3-hydroxyanthranilate + O2 = (2Z,4Z)-2-amino-3-carboxymuconate 6-semialdehyde [RHEA:17953]
  Cofactors: Fe(2+)
  Evidence for the pathway: by sequence model

Sub-pathway: quinolinate from iminoaspartate
Step 1 of 1: Quinolinate synthase, gene nadA (BCA_4541), UniProt C1ETM6, EC 2.5.1.72
  iminosuccinate + dihydroxyacetone phosphate => quinolinate + phosphate + 2 H2O + H(+) [RHEA:25888]
  Cofactors: [4Fe-4S] cluster
  Location: Cytoplasm
  Evidence for the pathway: by sequence model
